Organism: Homo sapiens

Regulation collected from pathway and interaction resources:
FOXP3 (Forkhead box protein P3) regulates transcription of [this gene product] [HTRIdb; PMID 20554955]
STAT6 (Signal transducer and activator of transcription 6) regulates transcription of [this gene product] [PAZAR; PMID 21828071]

Intercellular roles and location: intracellular, transmembrane

Target: WASHC4
Identifier: Q2M389
Protein name: WASH complex subunit 4